Alterations of DNA damage response pathway: Biomarker and therapeutic strategy for cancer immunotherapy
Alterations of DNA damage response pathway: Biomarker and therapeutic strategy for cancer immunotherapy. Minlin Jiang, et al. Acta Pharm Sin B. 2021 Oct;11(10):2983-2994. PMC8546664, GA1

Figure

Candidate Homo sapiens genes, from OCR of the figure and alias matching: MGMT, APEX2, MUTYH, MBD4, MPG, LIG3, POLE2, NEIL3, PARP4, PARP3, NEIL2, PARP2, POLE, PCNA, POLD4, POLD3, PNKP, POLL, POLB, TDG, UNG, MSH2, MSH6, MLH3, POLD2, MSH3, RFC3, RPA2, RFC2, RPA1, PMS2, RFC4, SSBP3, RPA3, RPA4, DDB2, CDK7, CCNH, CUL4A, CETN2, GTF2H1, GTF2H2, GTF2H3, ERCC3, ERCC6, ERCC2, ERCC4, GTF2H5, GTF2H2C, GTF2H4, GTF2H2C_2, POLR2B, POLE3, POLE4, RAD23A, XPC, XPA, ATR, BARD1, BLM, ATM, BRCA1, BRCA2, NBN, RAD9B, SLX4, WRN, XRCC2, PRKDC, XRCC4, MRE11, POLM, DNTT, RAD50, XRCC6
Candidate Mus musculus genes, from OCR of the figure and alias matching: Mgmt, Apex2, Mutyh, Mbd4, Mpg, Lig3, Pole2, Neil3, Parp4, Parp3, Neil2, Parp2, Pole, Pcna, Pold4, Pold3, Pnkp, Poll, Polb, Tdg, Ung, Msh2, Msh6, Mlh3, Pold2, Msh3, Rfc3, Rpa2, Rfc2, Rpa1, Pms2, Rfc4, Ssbp3, Rpa3, Rpa4, Ddb2, Cdk7, Ccnh, Cul4a, Cetn2, Gtf2h1, Gtf2h2, Gtf2h3, Ercc3, Ercc6, Ercc2, Ercc4, Gtf2h5, Gtf2h4, Polr2b, Pole3, Pole4, Rad23a, Xpc, Xpa, Atr, Bard1, Blm, Atm, Brca1, Brca2, Nbn, Rad9b, Slx4, Wrn, Xrcc2, Prkdc, Xrcc4, Polm, Dntt, Rad50, Xrcc6
